Possible Homo sapiens genes, matched automatically to the figure's text: CASP1, STAT2, UBE2L3, RBX1, CUL2, E2F4, ZNF384, E2F6

Caption: (A) A3A expression is regulated by transcriptional activation through IFN and NF-κB signaling and by protein degradation through the ubiquitin-proteasome pathway. HPV induces DNA damage responses, which activate NF-κB signaling. High-risk HPV E7 stabilizes A3A protein levels by inhibiting CUL2-mediated ubiquitin ligation. (B) A3B expression is epigenetically repressed by the DREAM or PRC1.6 complexes in normal tissue but induced by the transcription factors such as TEAD and ZNF384, which are enhanced by HPV E6. Enhanced A3B expression may also be linked to pRB-mediated degradation by HPV E7. HPV, human papillomavirus; STAT2, signal transducer and activator of transcription 2; NF-κB, nuclear factor κB; Casp1, caspase 1; IFN-I, type I interferon; UBE2L3, ubiquitin conjugating enzyme E2 L3; RBX1, ring-box 1; CUL2. cullin 2; TEAD, TEA domain family members; ZNF384, zinc finger protein 384; pRB, retinoblastoma protein; DREAM, dimerization partner, RB-like, E2F and multi-vulval class B; PRC1.6, polycomb repressive complex 1.6; E2F4, E2F Transcription Factor 4; E2F6, E2F Transcription Factor 6.
Paper: APOBEC3: Friend or Foe in Human Papillomavirus Infection and Oncogenesis?. Cody J. Warren, et al. Annu Rev Virol. ;9(1):375-395. PMC9637027, F2
Pathway figure: A3A (A) and A3B (B) expression by HPV
